# TCA Cycle - Pract (PW124446)

Organism: Escherichia coli (strain K12)
Category: Metabolic

## Description
The name of this metabolic pathway is derived from the citric acid (a tricarboxylic acid, often called citrate, as the ionized form predominates at biological pH[6]) that is consumed and then regenerated by this sequence of reactions to complete the cycle. The cycle consumes acetate (in the form of acetyl-CoA) and water, reduces NAD+ to NADH, releasing carbon dioxide. The NADH generated by the citric acid cycle is fed into the oxidative phosphorylation (electron transport) pathway. The net result of these two closely linked pathways is the oxidation of nutrients to produce usable chemical energy in the form of ATP.

## Compounds and other labels in the diagram
Acetyl-CoA; Citric acid